Enzyme: GGCX
Organism: Homo sapiens
Modification: carboxylation
Protein name: Vitamin K-dependent gamma-carboxylase

Substrates and sites (the sources may list a subunit or partner of the modifying enzyme):
1. F10: Glu46 [SIGNOR; PMID 9538022]; Glu47 [SIGNOR; PMID 9538022]; Glu54 [SIGNOR; PMID 9538022]; Glu56 [SIGNOR; PMID 9538022]; Glu59 [SIGNOR; PMID 9538022]; Glu60 [SIGNOR; PMID 9538022]; Glu65 [SIGNOR; PMID 9538022]; Glu66 [SIGNOR; PMID 9538022]; Glu69 [SIGNOR; PMID 9538022]; Glu72 [SIGNOR; PMID 9538022]; Glu79 [SIGNOR; PMID 9538022]
2. F2: Glu49 [SIGNOR; PMID 10556651]; Glu50 [SIGNOR; PMID 10556651]; Glu57 [SIGNOR; PMID 10556651]; Glu59 [SIGNOR; PMID 10556651]; Glu62 [SIGNOR; PMID 10556651]; Glu63 [SIGNOR; PMID 10556651]; Glu68 [SIGNOR; PMID 10556651]; Glu69 [SIGNOR; PMID 10556651]; Glu72 [SIGNOR; PMID 10556651]; Glu75 [SIGNOR; PMID 10556651]
3. F9: Glu53 [HPRD, SIGNOR; PMID 11133752]; Glu54 [HPRD, SIGNOR; PMID 11133752]; Glu61 [HPRD, SIGNOR; PMID 11133752]; Glu63 [HPRD, SIGNOR; PMID 11133752]; Glu66 [HPRD, SIGNOR; PMID 11133752]; Glu67 [HPRD, SIGNOR; PMID 11133752]; Glu72 [HPRD, SIGNOR; PMID 11133752]; Glu73 [HPRD, SIGNOR; PMID 11133752]; Glu76 [HPRD, SIGNOR; PMID 11133752]; Glu79 [HPRD, SIGNOR; PMID 11133752]; Glu82 [HPRD, SIGNOR; PMID 11133752]; Glu86 [HPRD, SIGNOR; PMID 11133752]